BBS10: pathway-derived functional interactions
Reactome functional interaction network. Organism: Homo sapiens.

BBS10 acts on [activation] BBIP1, BBS1, BBS2, BBS4, BBS5, BBS7, BBS9, TTC8.
BBS10 is functionally linked, without direction, to [same complex] BBS12, CCT2, CCT3, CCT4, CCT5, CCT8, MKKS, TCP1.